Curated chemical-gene interactions, Comparative Toxicogenomics Database
Organism: Rattus norvegicus

Interactions in context:
- CYP3A2 protein results in increased metabolism of the compound (PMID 15465924)
- CYP3A23-3A1 protein results in increased metabolism of the compound (PMID 15465924)

Compound: methoxy-morpholinyl-doxorubicin (MeSH C066998)
